Pathway figure: Seven protective miRNA signatures for prognosis of cervical cancer
Paper: Seven protective miRNA signatures for prognosis of cervical cancer. Bei Liu, et al. Oncotarget. 2016 Aug 30;7(35):56690-56698. PMC5302945, F3
Candidate Homo sapiens genes, from OCR of the figure and alias matching: FOS, ZEB1, PRKDC, MYB, EP300, VEGFA, ATM, TP53, SOX9, PTGS2, ARID1A, SUZ12, MYC, EZH2, EED, NOTCH3, DNMT3A, NOTO

Caption: A. The network predicted with methods of neighborhood, gene fusion, co-occurrence, co-expression, experiments, databases and text-mining. This network was enriched in interaction with a p-value of 5.55E-15. B. The network predicted only with experiments. Disconnected nodes were hidden. This network was not enriched in interaction. C. KEGG pathway related to cervical cancer. Only the part related to results of this study is plotted. This graph was reorganized based on viral carcinogenesis (hsa05203) from KEGG.
